Pathway figure: Polyphenols and omega-3 PUFAs: Beneficial Outcomes to Obesity and Its Related Metabolic Diseases
Paper: Polyphenols and ω-3 PUFAs: Beneficial Outcomes to Obesity and Its Related Metabolic Diseases. Thais Keiko Siroma, et al. Front Nutr. 2021;8:781622. PMC8802753, F3
Candidate Homo sapiens genes, from OCR of the figure and alias matching: IL6, IL10, IL13

Caption: Mechanism involved in an inflammatory condition and its resolution using ω-3 PUFAs and polyphenols dietary. The action of products from PUFAs metabolization (hepatic biosynthesis or tissue under inflammation), lipoxins, resolvins, protectins, and maresins on macrophage profile change and the endothelial cells. As a result, there are anti-inflammatory interleukins, nitric oxide (NO) and hydrogen sulfite (H2S) being produced, which will provide the resolution and tissue regeneration. Products from polyphenols metabolization are also connected with this anti-inflammatory pathway to several organs in the body. M1, type 1 macrophages; M2, type 2 macrophages; IL, interleukin; TNF-α, tumor necrosis factor-alpha. Green lines mean resolution of the inflammatory process and red lines mean the uncontrolled inflammatory process leading to an inflammatory cascade.
